Reaction: H2O + 1-Alkyl-2-acetyl-sn-glycero-3-phosphate <-> Phosphate + 1-Alkyl-2-acetyl-sn-glycerol (SABIO-RK)